Recon3D: Transport, extracellular (part 9 of 15)
Organism: Homo sapiens
2651 reactions and 291 genes.

1301. Resistance-Nodulation-Cell Division (RND) TCDB:2.A.60.1.5
   Glutathionyl-leuc4 [cytosol] + Bicarbonate [cytosol] + Leukotriene F4 cytosol [extracellular space] -> Glutathionyl-leuc4 [extracellular space] + Bicarbonate [extracellular space] + Leukotriene F4 cytosol [cytosol]
   Genes: SLCO1B1

1302. Resistance-Nodulation-Cell Division (RND) TCDB:2.A.60.1.5
   Glutathionyl-leuc4 [cytosol] + Bilirubin monoglucuronide [extracellular space] + Bicarbonate [cytosol] -> Glutathionyl-leuc4 [extracellular space] + Bilirubin monoglucuronide [cytosol] + Bicarbonate [extracellular space]
   Genes: SLCO1B1

1303. Resistance-Nodulation-Cell Division (RND) TCDB:2.A.60.1.5
   Glutathionyl-leuc4 [cytosol] + Prostaglandin-b1 [extracellular space] + Bicarbonate [cytosol] -> Glutathionyl-leuc4 [extracellular space] + Prostaglandin-b1 [cytosol] + Bicarbonate [extracellular space]
   Genes: SLCO1B1

1304. Resistance-Nodulation-Cell Division (RND) TCDB:2.A.60.1.5
   Glutathionyl-leuc4 [cytosol] + Prostaglandin C1(1-) [extracellular space] + Bicarbonate [cytosol] -> Glutathionyl-leuc4 [extracellular space] + Prostaglandin C1(1-) [cytosol] + Bicarbonate [extracellular space]
   Genes: SLCO1B1

1305. Resistance-Nodulation-Cell Division (RND) TCDB:2.A.60.1.5
   Glutathionyl-leuc4 [cytosol] + Prostaglandin-c2 [extracellular space] + Bicarbonate [cytosol] -> Glutathionyl-leuc4 [extracellular space] + Prostaglandin-c2 [cytosol] + Bicarbonate [extracellular space]
   Genes: SLCO1B1

1306. Resistance-Nodulation-Cell Division (RND) TCDB:2.A.60.1.5
   Glutathionyl-leuc4 [cytosol] + Prostaglandin-d3 [extracellular space] + Bicarbonate [cytosol] -> Glutathionyl-leuc4 [extracellular space] + Prostaglandin-d3 [cytosol] + Bicarbonate [extracellular space]
   Genes: SLCO1B1

1307. Resistance-Nodulation-Cell Division (RND) TCDB:2.A.60.1.5
   Glutathionyl-leuc4 [cytosol] + Prostaglandin-f1alpha [extracellular space] + Bicarbonate [cytosol] -> Glutathionyl-leuc4 [extracellular space] + Prostaglandin-f1alpha [cytosol] + Bicarbonate [extracellular space]
   Genes: SLCO1B1

1308. Resistance-Nodulation-Cell Division (RND) TCDB:2.A.60.1.5
   Glutathionyl-leuc4 [cytosol] + Prostaglandin-f2beta [extracellular space] + Bicarbonate [cytosol] -> Glutathionyl-leuc4 [extracellular space] + Prostaglandin-f2beta [cytosol] + Bicarbonate [extracellular space]
   Genes: SLCO1B1

1309. Resistance-Nodulation-Cell Division (RND) TCDB:2.A.60.1.5
   Glutathionyl-leuc4 [cytosol] + Bicarbonate [cytosol] + Prostaglandin H2 [extracellular space] -> Glutathionyl-leuc4 [extracellular space] + Bicarbonate [extracellular space] + Prostaglandin H2 [cytosol]
   Genes: SLCO1B1

1310. Resistance-Nodulation-Cell Division (RND) TCDB:2.A.60.1.5
   Glutathionyl-leuc4 [cytosol] + Bicarbonate [cytosol] + Prostaglandin I2 [extracellular space] -> Glutathionyl-leuc4 [extracellular space] + Bicarbonate [extracellular space] + Prostaglandin I2 [cytosol]
   Genes: SLCO1B1

1311. ATP-Binding Cassette (ABC) Tcdb:3.A.1.208.15
   S-glutathionyl-2-4-dinitrobenzene [cytosol] + ATP [cytosol] + H2O [cytosol] -> S-glutathionyl-2-4-dinitrobenzene [extracellular space] + ADP [cytosol] + H+ [cytosol] + Phosphate [cytosol]
   Genes: ABCC5

1312. Resistance-Nodulation-Cell Division (RND) TCDB:2.A.60.1.14
   Taurolithocholate [extracellular space] + S-glutathionyl-2-4-dinitrobenzene [cytosol] + Bicarbonate [cytosol] -> Taurolithocholate [cytosol] + S-glutathionyl-2-4-dinitrobenzene [extracellular space] + Bicarbonate [extracellular space]
   Genes: SLCO1A2

1313. Resistance-Nodulation-Cell Division (RND) TCDB:2.A.60.1.14
   Glycoursodeoxycholate [extracellular space] + S-glutathionyl-2-4-dinitrobenzene [cytosol] + Bicarbonate [cytosol] -> Glycoursodeoxycholate [cytosol] + S-glutathionyl-2-4-dinitrobenzene [extracellular space] + Bicarbonate [extracellular space]
   Genes: SLCO1A2

1314. Resistance-Nodulation-Cell Division (RND) TCDB:2.A.60.1.14
   Sulfoglycolithocholate(2-) [extracellular space] + S-glutathionyl-2-4-dinitrobenzene [cytosol] + Bicarbonate [cytosol] -> Sulfoglycolithocholate(2-) [cytosol] + S-glutathionyl-2-4-dinitrobenzene [extracellular space] + Bicarbonate [extracellular space]
   Genes: SLCO1A2

1315. Resistance-Nodulation-Cell Division (RND) TCDB:2.A.60.1.14
   2-[(4R)-4-[(1S,2S,5R,7R,10R,11S,14R,15R)-2,15-dimethyl-5-(sulfonatooxy)tetracyclo[8.7.0.0^{2,7}.0^{11,15}]heptadecan-14-yl]pentanamido]ethane-1-sulfonate [extracellular space] + S-glutathionyl-2-4-dinitrobenzene [cytosol] + Bicarbonate [cytosol] -> 2-[(4R)-4-[(1S,2S,5R,7R,10R,11S,14R,15R)-2,15-dimethyl-5-(sulfonatooxy)tetracyclo[8.7.0.0^{2,7}.0^{11,15}]heptadecan-14-yl]pentanamido]ethane-1-sulfonate [cytosol] + S-glutathionyl-2-4-dinitrobenzene [extracellular space] + Bicarbonate [extracellular space]
   Genes: SLCO1A2

1316. Resistance-Nodulation-Cell Division (RND) TCDB:2.A.60.1.14
   S-glutathionyl-2-4-dinitrobenzene [cytosol] + Bicarbonate [cytosol] + L-Thyroxine [extracellular space] -> S-glutathionyl-2-4-dinitrobenzene [extracellular space] + Bicarbonate [extracellular space] + L-Thyroxine [cytosol]
   Genes: SLCO1A2

1317. Resistance-Nodulation-Cell Division (RND) TCDB:2.A.60.1.5
   S-glutathionyl-2-4-dinitrobenzene [cytosol] + Bicarbonate [cytosol] + Leukotriene C4 ER [extracellular space] -> S-glutathionyl-2-4-dinitrobenzene [extracellular space] + Bicarbonate [extracellular space] + Leukotriene C4 ER [cytosol]
   Genes: SLCO1B1

1318. Resistance-Nodulation-Cell Division (RND) TCDB:2.A.60.1.5
   S-glutathionyl-2-4-dinitrobenzene [cytosol] + Estrone 3-sulfate [extracellular space] + Bicarbonate [cytosol] -> S-glutathionyl-2-4-dinitrobenzene [extracellular space] + Estrone 3-sulfate [cytosol] + Bicarbonate [extracellular space]
   Genes: SLCO1B1

1319. Resistance-Nodulation-Cell Division (RND) TCDB:2.A.60.1.5
   S-glutathionyl-2-4-dinitrobenzene [cytosol] + Bicarbonate [cytosol] + Leukotriene D4 ER [extracellular space] -> S-glutathionyl-2-4-dinitrobenzene [extracellular space] + Bicarbonate [extracellular space] + Leukotriene D4 ER [cytosol]
   Genes: SLCO1B1

1320. Resistance-Nodulation-Cell Division (RND) TCDB:2.A.60.1.5
   Thromboxane-b2 [extracellular space] + S-glutathionyl-2-4-dinitrobenzene [cytosol] + Bicarbonate [cytosol] -> Thromboxane-b2 [cytosol] + S-glutathionyl-2-4-dinitrobenzene [extracellular space] + Bicarbonate [extracellular space]
   Genes: SLCO1B1

1321. Resistance-Nodulation-Cell Division (RND) TCDB:2.A.60.1.5
   S-glutathionyl-2-4-dinitrobenzene [cytosol] + Bicarbonate [cytosol] + Leukotriene A4 cytosol [extracellular space] -> S-glutathionyl-2-4-dinitrobenzene [extracellular space] + Bicarbonate [extracellular space] + Leukotriene A4 cytosol [cytosol]
   Genes: SLCO1B1

1322. Resistance-Nodulation-Cell Division (RND) TCDB:2.A.60.1.5
   S-glutathionyl-2-4-dinitrobenzene [cytosol] + Bicarbonate [cytosol] + Leukotriene F4 cytosol [extracellular space] -> S-glutathionyl-2-4-dinitrobenzene [extracellular space] + Bicarbonate [extracellular space] + Leukotriene F4 cytosol [cytosol]
   Genes: SLCO1B1

1323. Resistance-Nodulation-Cell Division (RND) TCDB:2.A.60.1.5
   S-glutathionyl-2-4-dinitrobenzene [cytosol] + Prostaglandin-b2 [extracellular space] + Bicarbonate [cytosol] -> S-glutathionyl-2-4-dinitrobenzene [extracellular space] + Prostaglandin-b2 [cytosol] + Bicarbonate [extracellular space]
   Genes: SLCO1B1

1324. Resistance-Nodulation-Cell Division (RND) TCDB:2.A.60.1.5
   S-glutathionyl-2-4-dinitrobenzene [cytosol] + Prostaglandin C1(1-) [extracellular space] + Bicarbonate [cytosol] -> S-glutathionyl-2-4-dinitrobenzene [extracellular space] + Prostaglandin C1(1-) [cytosol] + Bicarbonate [extracellular space]
   Genes: SLCO1B1

1325. Resistance-Nodulation-Cell Division (RND) TCDB:2.A.60.1.5
   S-glutathionyl-2-4-dinitrobenzene [cytosol] + Bicarbonate [cytosol] + Prostaglandin D2 [extracellular space] -> S-glutathionyl-2-4-dinitrobenzene [extracellular space] + Bicarbonate [extracellular space] + Prostaglandin D2 [cytosol]
   Genes: SLCO1B1

1326. Resistance-Nodulation-Cell Division (RND) TCDB:2.A.60.1.5
   S-glutathionyl-2-4-dinitrobenzene [cytosol] + Prostaglandin-f1alpha [extracellular space] + Bicarbonate [cytosol] -> S-glutathionyl-2-4-dinitrobenzene [extracellular space] + Prostaglandin-f1alpha [cytosol] + Bicarbonate [extracellular space]
   Genes: SLCO1B1

1327. Resistance-Nodulation-Cell Division (RND) TCDB:2.A.60.1.5
   S-glutathionyl-2-4-dinitrobenzene [cytosol] + Bicarbonate [cytosol] + Prostaglandin H2 [extracellular space] -> S-glutathionyl-2-4-dinitrobenzene [extracellular space] + Bicarbonate [extracellular space] + Prostaglandin H2 [cytosol]
   Genes: SLCO1B1

1328. Resistance-Nodulation-Cell Division (RND) TCDB:2.A.60.1.5
   S-glutathionyl-2-4-dinitrobenzene [cytosol] + Bicarbonate [cytosol] + Prostaglandin I2 [extracellular space] -> S-glutathionyl-2-4-dinitrobenzene [extracellular space] + Bicarbonate [extracellular space] + Prostaglandin I2 [cytosol]
   Genes: SLCO1B1

1329. Ursodeoxycholic acid transport via sodium cotransport
   Ursodeoxycholate [extracellular space] + 2 Sodium [extracellular space] -> Ursodeoxycholate [cytosol] + 2 Sodium [cytosol]
   Genes: SLC10A1 or SLC10A2

1330. Estrone-Sulphate Transport by ABCa8
   ATP [cytosol] + Estrone 3-sulfate [extracellular space] + H2O [cytosol] -> ADP [cytosol] + Estrone 3-sulfate [cytosol] + H+ [cytosol] + Phosphate [cytosol]
   Genes: ABCA8

1331. Cholate transport via sodium cotransport
   Cholate c [extracellular space] + 2 Sodium [extracellular space] -> Cholate c [cytosol] + 2 Sodium [cytosol]
   Genes: SLC10A1 or SLC10A2

1332. L-glycerate export
   (S)-Glycerate [cytosol] -> (S)-Glycerate [extracellular space]

1333. Gq1balpha hs transport
   GQ1balpha (homo sapiens) [cytosol] <-> GQ1balpha (homo sapiens) [extracellular space]

1334. Gt1a hs transport
   GT1a (homo sapiens) [cytosol] <-> GT1a (homo sapiens) [extracellular space]

1335. Hydrogen peroxide transport via diffusion
   Hydrogen peroxide [extracellular space] <-> Hydrogen peroxide [cytosol]

1336. Xenobiotic transport
   Umbelliferone; 7-Hydroxy-2H-1-Benzopyran-2-one [extracellular space] <-> Umbelliferone; 7-Hydroxy-2H-1-Benzopyran-2-one [cytosol]

1337. Hydroxylated estrogen derivative transport
   4,17 dihydroxy estradiol [cytosol] <-> 4,17 dihydroxy estradiol [extracellular space]

1338. Hydroxyphenylacetate transport via diffusion
   4-Hydroxyphenylacetate [cytosol] <-> 4-Hydroxyphenylacetate [extracellular space]

1339. Heparan sulfate transport, golgi to extracellular
   Heparan sulfate proteoglycan [golgi apparatus] -> Heparan sulfate proteoglycan [extracellular space]

1340. Xenobiotic transport
   Hydroxylated taxol [extracellular space] <-> Hydroxylated taxol [cytosol]

1341. Inosine transport (diffusion)
   Inosine [extracellular space] <-> Inosine [cytosol]
   Genes: SLC29A2 or SLC29A1

1342. Inosine transport in via proton symport
   H+ [extracellular space] + Inosine [extracellular space] <-> H+ [cytosol] + Inosine [cytosol]
   Genes: SLC28A3

1343. Inositol transport in via proton symport
   H+ [extracellular space] + Myo-Inositol [extracellular space] <-> H+ [cytosol] + Myo-Inositol [cytosol]
   Genes: SLC2A13

1344. Inositol transport via sodium symport
   Myo-Inositol [extracellular space] + Sodium [extracellular space] <-> Myo-Inositol [cytosol] + Sodium [cytosol]
   Genes: SLC5A3

1345. Inositol transport via sodium symport
   Myo-Inositol [extracellular space] + 2 Sodium [extracellular space] <-> Myo-Inositol [cytosol] + 2 Sodium [cytosol]
   Genes: SLC5A11

1346. Keratan sulfate II (core4) transport, golgi to extracellular
   Keratan sulfate II (core 4-linked) [golgi apparatus] -> Keratan sulfate II (core 4-linked) [extracellular space]

1347. Lactose transport from Golgi to extracellular (via vesicle)
   Lactose [golgi apparatus] -> Lactose [extracellular space]

1348. Xenobiotic transport
   Limnen c [extracellular space] <-> Limnen c [cytosol]

1349. Transport of Lipoate  via Sodium Symport
   ATP [cytosol] + H2O [cytosol] + Lipoate [extracellular space] + Sodium [extracellular space] -> ADP [cytosol] + H+ [cytosol] + Lipoate [cytosol] + Sodium [cytosol] + Phosphate [cytosol]
   Genes: SLC5A6

1350. Maltose transport (uniport)
   Maltose [extracellular space] <-> Maltose [cytosol]
   Genes: SLC2A3

1351. Mannose transport (uniport)
   D-Mannose [extracellular space] <-> D-Mannose [cytosol]
   Genes: SLC2A1 or SLC2A3 or SLC2A2

1352. D-mannose transport via sodium cotransport
   D-Mannose [extracellular space] + Sodium [extracellular space] <-> D-Mannose [cytosol] + Sodium [cytosol]
   Genes: SLC5A10 or SLC5A9

1353. Methanol diffusion
   Methanol [extracellular space] <-> Methanol [cytosol]

1354. Nicotinic acid transport
   Nicotinate [extracellular space] -> Nicotinate [cytosol]

1355. Nicotinate Transport by Smct1
   Sodium [extracellular space] + Nicotinate [extracellular space] <-> Sodium [cytosol] + Nicotinate [cytosol]
   Genes: SLC5A8

1356. Xenobiotic transport
   Nifedipine c [extracellular space] <-> Nifedipine c [cytosol]

1357. Xenobiotic transport
   Omeprazole c [extracellular space] <-> Omeprazole c [cytosol]

1358. Xenobiotic transport
   Perillyl alcohol [extracellular space] <-> Perillyl alcohol [cytosol]

1359. PHEACGLN extracellular transport via diffusion
   Alpha-N-Phenylacetyl-L-glutamine [cytosol] <-> Alpha-N-Phenylacetyl-L-glutamine [extracellular space]

1360. Fatty acid transport via diffusion
   Phytanic acid [extracellular space] <-> Phytanic acid [cytosol]

1361. Progesterone transport
   Prgstrn c [extracellular space] <-> Prgstrn c [cytosol]

1362. Fatty acid retinol efflux
   Fatty acid retinol [cytosol] -> Fatty acid retinol [extracellular space]

1363. Fatty acid retinol efflux (9-cis)
   Fatty acid 9-cis-retinol [cytosol] -> Fatty acid 9-cis-retinol [extracellular space]

1364. D-ribose transport via diffusion
   D-Ribose [extracellular space] <-> D-Ribose [cytosol]

1365. Ribose transport in via proton symporter
   H+ [extracellular space] + D-Ribose [extracellular space] -> H+ [cytosol] + D-Ribose [cytosol]

1366. D-tagatose uptake via diffusion
   D-Tagatose [extracellular space] -> D-Tagatose [cytosol]

1367. Xenobiotic transport
   Paclitaxel [extracellular space] <-> Paclitaxel [cytosol]

1368. Thymidine transport in via sodium symport
   Sodium [extracellular space] + Thymidine [extracellular space] -> Sodium [cytosol] + Thymidine [cytosol]
   Genes: SLC28A1 or SLC28A1 or SLC28A3

1369. Thymidine transport in via proton symport
   H+ [extracellular space] + Thymidine [extracellular space] <-> H+ [cytosol] + Thymidine [cytosol]
   Genes: SLC28A3

1370. Thiamine Monophosphate Transport in via Anion Antiport
   H2O [cytosol] + Thiamin monophosphate [extracellular space] <-> H2O [extracellular space] + Thiamin monophosphate [cytosol]
   Genes: SLC19A1 or SLC19A1

1371. Thiamine monophosphate transport (passive - red blood cell)
   Thiamin monophosphate [extracellular space] <-> Thiamin monophosphate [cytosol]

1372. Thiamine Triphosphate Transport in via Anion Antiport
   3 H2O [extracellular space] + Thiamin triphosphate [cytosol] -> 3 H2O [cytosol] + Thiamin triphosphate [extracellular space]
   Genes: SLC19A1 or SLC19A1

1373. Triiodothyronine sulfate transport (diffusion)
   Triiodothyronine sulfate [cytosol] -> Triiodothyronine sulfate [extracellular space]

1374. Glucuronidated compound transport
   ATP [cytosol] + H2O [cytosol] + Testosterone 3-glucosiduronic acid [cytosol] -> ADP [cytosol] + H+ [cytosol] + Phosphate [cytosol] + Testosterone 3-glucosiduronic acid [extracellular space]
   Genes: ABCC1

1375. Sulfonated testosterone transport
   Tststerones c [cytosol] <-> Tststerones c [extracellular space]

1376. Testosterone transport
   Tststerone c [extracellular space] <-> Tststerone c [cytosol]

1377. Urea, water cotransport
   H2O [extracellular space] + Urea [extracellular space] <-> H2O [cytosol] + Urea [cytosol]
   Genes: SLC5A1

1378. Urea transport via facilitate diffusion
   Urea [extracellular space] <-> Urea [cytosol]
   Genes: SLC5A1 or SLC14A1 or SLC5A5 or SLC14A2

1379. Uridine facilated transport in cytosol
   Uridine [extracellular space] <-> Uridine [cytosol]
   Genes: SLC29A2 or SLC29A1

1380. Uridine transport in via proton symport
   H+ [extracellular space] + Uridine [extracellular space] <-> H+ [cytosol] + Uridine [cytosol]
   Genes: SLC28A3

1381. Vitamin D3 release
   Calciol; (+)-Vitamin D3 [cytosol] -> Calciol; (+)-Vitamin D3 [extracellular space]

1382. Xenobiotic transport
   Omega hydroxy tetradecanoate (n-C14:0) [extracellular space] <-> Omega hydroxy tetradecanoate (n-C14:0) [cytosol]

1383. Cholesterol ester transporter
   Cholesterol ester [extracellular space] <-> Cholesterol ester [cytosol]

1384. 24 trihydroxy cholesterol transport
   7-alpha,24(S)-Dihydroxycholesterol [cytosol] <-> 7-alpha,24(S)-Dihydroxycholesterol [extracellular space]

1385. 25 trihydroxy cholesterol transport
   7-alpha,25-Dihydroxycholesterol [cytosol] <-> 7-alpha,25-Dihydroxycholesterol [extracellular space]

1386. Xylitol transport via passive diffusion
   Xylitol [extracellular space] <-> Xylitol [cytosol]

1387. Gamma-Tocopherol (Vit. E) transport
   Gamma-Tocopherol [extracellular space] -> Gamma-Tocopherol [cytosol]

1388. Facilitated diffusion
   FAD [extracellular space] <-> FAD [cytosol]

1389. Facilitated diffusion
   UTP [cytosol] <-> UTP [extracellular space]

1390. ATP-binding Cassette (ABC) TCDB:3.A.1.204.5
   ATP [endoplasmic reticulum] + Chsterol c [endoplasmic reticulum] + H2O [endoplasmic reticulum] -> ADP [endoplasmic reticulum] + Chsterol c [extracellular space] + H+ [endoplasmic reticulum] + Phosphate [endoplasmic reticulum]
   Genes: ABCG5 and ABCG8

1391. CHOLESTTDe vesicular transport
   Chsterol c [cytosol] <-> Chsterol c [extracellular space]

1392. Free diffusion
   Hydrosulfide [cytosol] <-> Hydrosulfide [extracellular space]

1393. Spermidine excretion  cytosol to extracellular
   Spermidine [cytosol] <-> Spermidine [extracellular space]

1394. Vesicular transport
   ATP [peroxisome/glyoxysome] + H2O [peroxisome/glyoxysome] + Taurocholic acid [peroxisome/glyoxysome] -> ADP [peroxisome/glyoxysome] + H+ [peroxisome/glyoxysome] + Phosphate [peroxisome/glyoxysome] + Taurocholic acid [extracellular space]

1395. Vesicular transport
   ATP [peroxisome/glyoxysome] + H2O [peroxisome/glyoxysome] + Taurochenodeoxycholate [peroxisome/glyoxysome] -> ADP [peroxisome/glyoxysome] + H+ [peroxisome/glyoxysome] + Phosphate [peroxisome/glyoxysome] + Taurochenodeoxycholate [extracellular space]

1396. Concentrative Nucleoside Transporter (CNT) TCDB:2.A.41.2.3
   Deoxyadenosine [extracellular space] + Sodium [extracellular space] -> Deoxyadenosine [cytosol] + Sodium [cytosol]
   Genes: SLC28A1 or SLC28A3

1397. Deoxyadenosine transport via diffusion
   Deoxyadenosine [extracellular space] <-> Deoxyadenosine [cytosol]
   Genes: SLC29A2

1398. Concentrative Nucleoside Transporter (CNT) TCDB:2.A.41.2.3
   Deoxycytidine [extracellular space] + Sodium [extracellular space] -> Deoxycytidine [cytosol] + Sodium [cytosol]
   Genes: SLC28A1 or SLC28A3

1399. Concentrative Nucleoside Transporter (CNT) TCDB:2.A.41.2.4
   Deoxyguanosine [extracellular space] + Sodium [extracellular space] -> Deoxyguanosine [cytosol] + Sodium [cytosol]
   Genes: SLC28A2 or SLC28A3

1400. Citrate reversible transport via symport
   Citrate [extracellular space] + H+ [extracellular space] <-> Citrate [cytosol] + H+ [cytosol]

1401. Citrate transport via sodium symport
   Citrate [extracellular space] + 4 Sodium [extracellular space] <-> Citrate [cytosol] + 4 Sodium [cytosol]
   Genes: SLC13A5

1402. Citrate transport via sodium symport
   Citrate [extracellular space] + 2 Sodium [extracellular space] <-> Citrate [cytosol] + 2 Sodium [cytosol]
   Genes: SLC13A2

1403. Citrate transport via sodium symport
   Citrate [extracellular space] + Sodium [extracellular space] -> Citrate [cytosol] + Sodium [cytosol]
   Genes: SLC25A1 or SLC13A5

1404. Free diffusion
   Formaldehyde [extracellular space] <-> Formaldehyde [cytosol]

1405. Inorganic phosphate exchange, diffusion
   Phosphate [cytosol] -> Phosphate [extracellular space]

1406. Glutathione transport
   Reduced glutathione [cytosol] -> Reduced glutathione [extracellular space]

1407. Glycoside-Pentoside-Hexuronide (GPH):Cation Symporter TCDB:2.A.28.1.1
   Taurolithocholate [extracellular space] + 2 Sodium [extracellular space] -> Taurolithocholate [cytosol] + 2 Sodium [cytosol]
   Genes: SLC10A1

1408. Glycoside-Pentoside-Hexuronide (GPH):Cation Symporter TCDB:2.A.28.1.1
   Glycoursodeoxycholate [extracellular space] + 2 Sodium [extracellular space] -> Glycoursodeoxycholate [cytosol] + 2 Sodium [cytosol]
   Genes: SLC10A1

1409. ATP-binding Cassette (ABC) TCDB:3.A.1.208.15
   ATP [cytosol] + Reduced glutathione [cytosol] + H2O [cytosol] -> ADP [cytosol] + Reduced glutathione [extracellular space] + H+ [cytosol] + Phosphate [cytosol]
   Genes: ABCC5

1410. Phosphate transport in/out via two Na+ symporter
   2 Sodium [extracellular space] + Phosphate [extracellular space] <-> 2 Sodium [cytosol] + Phosphate [cytosol]
   Genes: SLC34A3

1411. Transport of Alanylalanine by the apical PEPT1 amino acid transporters across the brush border cells of the enterocytes of the intestine and renal cells
   D-Alanyl-D-alanine [extracellular space] + H+ [extracellular space] -> D-Alanyl-D-alanine [cytosol] + H+ [cytosol]
   Genes: SLC15A1

1412. Transport of L-Carnosine by the apical PEPT1 amino acid transporters across the brush border cells of the enterocytes of the intestine and renal cells
   L-Carnosine [extracellular space] + H+ [extracellular space] -> L-Carnosine [cytosol] + H+ [cytosol]
   Genes: SLC15A1

1413. Transport of Carnosine
   L-Carnosine [extracellular space] <-> L-Carnosine [cytosol]

1414. Transport of D-Galactose from extracellular space to cytosol of mucosal cells in small intestine
   ATP [cytosol] + D-Galactose [extracellular space] + H2O [cytosol] + 2 Sodium [extracellular space] -> ADP [cytosol] + D-Galactose [cytosol] + H+ [cytosol] + 2 Sodium [cytosol] + Phosphate [cytosol]
   Genes: SLC5A1

1415. Transport of Glycylphenylalanine by the apical PEPT1 amino acid transporters across the brush border cells of the enterocytes of the intestine and renal cells
   Glycylphenylalanine [extracellular space] + H+ [extracellular space] -> Glycylphenylalanine [cytosol] + H+ [cytosol]
   Genes: SLC15A1

1416. Transport of Leucylglycine by the apical PEPT1 amino acid transporters across the brush border cells of the enterocytes of the intestine and renal cells
   H+ [extracellular space] + Leucylglycine [extracellular space] -> H+ [cytosol] + Leucylglycine [cytosol]
   Genes: SLC15A1

1417. Transport of Nicotinate
   H+ [extracellular space] + Nicotinate [extracellular space] -> H+ [cytosol] + Nicotinate [cytosol]
   Genes: SLC22A13

1418. Adenosine transport (1:2 Na/Adn cotransport)
   Adenosine [extracellular space] + 2 Sodium [extracellular space] -> Adenosine [cytosol] + 2 Sodium [cytosol]
   Genes: SLC28A3

1419. Uptake of food iron by DMT1 transporter
   Fe2+ [extracellular space] + H+ [extracellular space] -> Fe2+ [cytosol] + H+ [cytosol]
   Genes: SLC11A2

1420. Guanosine transport in via sodium (1:2) symport
   Guanosine [extracellular space] + 2 Sodium [extracellular space] -> Guanosine [cytosol] + 2 Sodium [cytosol]
   Genes: SLC28A3

1421. Guanosine facilated transport in cytosol
   Guanosine [extracellular space] <-> Guanosine [cytosol]
   Genes: SLC29A2 or SLC29A1

1422. Guanosine transport in via proton symport
   Guanosine [extracellular space] + H+ [extracellular space] <-> Guanosine [cytosol] + H+ [cytosol]
   Genes: SLC28A3

1423. Cytidine transport (1:2 Na/cytd cotransport)
   Cytidine [extracellular space] + 2 Sodium [extracellular space] -> Cytidine [cytosol] + 2 Sodium [cytosol]
   Genes: SLC28A3

1424. Transport of q10
   Ubiquinone-10 [extracellular space] <-> Ubiquinone-10 [cytosol]

1425. Absorption for spermine across the basolateral side
   Spermine [extracellular space] <-> Spermine [cytosol]
   Genes: SLC22A1

1426. Spermine transport via proton antiport irreversible
   H+ [cytosol] + Spermine [extracellular space] <-> H+ [extracellular space] + Spermine [cytosol]

1427. Uridine transport in via sodium symport (1:2)
   2 Sodium [extracellular space] + Uridine [extracellular space] -> 2 Sodium [cytosol] + Uridine [cytosol]
   Genes: SLC28A3

1428. Transport of 3-(4-hydroxyphenyl)pyruvate
   3-(4-Hydroxyphenyl)pyruvate [extracellular space] <-> 3-(4-Hydroxyphenyl)pyruvate [cytosol]

1429. Transport of 3-methyl-2-oxobutanoate
   3-Methyl-2-oxobutanoate [extracellular space] <-> 3-Methyl-2-oxobutanoate [cytosol]

1430. 3mop reversible trasport
   (S)-3-Methyl-2-oxopentanoate [extracellular space] <-> (S)-3-Methyl-2-oxopentanoate [cytosol]

1431. Transport of 5-S-methyl-5-thioadenosine
   5-Methylthioadenosine [extracellular space] <-> 5-Methylthioadenosine [cytosol]

1432. Transport of 5-oxoprolinate
   5-Oxoproline [extracellular space] + 2 Sodium [extracellular space] <-> 5-Oxoproline [cytosol] + 2 Sodium [cytosol]

1433. Transport of 5-amino-1-(5-phospho-D-ribosyl)imidazole-4-carboxamide(2-)
   5-Amino-1-(5-Phospho-D-ribosyl)imidazole-4-carboxamide [extracellular space] <-> 5-Amino-1-(5-Phospho-D-ribosyl)imidazole-4-carboxamide [cytosol]

1434. Transport of anthranilate
   Anthranilate [extracellular space] <-> Anthranilate [cytosol]

1435. Transport of N-carbamoyl-L-aspartate
   N-Carbamoyl-L-aspartate [extracellular space] <-> N-Carbamoyl-L-aspartate [cytosol]

1436. Heme transport
   Protoheme [cytosol] -> Protoheme [extracellular space]
   Genes: SLC46A1 or FLVCR1

1437. (R)-Pantetheine Amidohydrolase, EC 3.5.1.92
   H2O + Pantetheine -> Cysteamine + (R)-Pantothenate  (extracellular space)

1438. Cysteamine:Oxygen Oxidoreductase, Extracellular, EC 1.13.11.19
   Cysteamine + O2 -> H+ + Hypotaurine; 2-Aminoethanesulfinic acid  (extracellular space)

1439. Pantothenate sodium symporter  II
   2 Sodium [extracellular space] + (R)-Pantothenate [extracellular space] -> 2 Sodium [cytosol] + (R)-Pantothenate [cytosol]
   Genes: SLC5A6

1440. Transport of (R)-Pantothenate
   (R)-Pantothenate [cytosol] -> (R)-Pantothenate [extracellular space]

1441. Pantothenate sodium symporter  II
   ATP [cytosol] + H2O [cytosol] + 2 Sodium [extracellular space] + (R)-Pantothenate [extracellular space] -> ADP [cytosol] + H+ [cytosol] + 2 Sodium [cytosol] + Phosphate [cytosol] + (R)-Pantothenate [cytosol]
   Genes: SLC5A6

1442. Pantothenate sodium symporter
   Sodium [extracellular space] + (R)-Pantothenate [extracellular space] <-> Sodium [cytosol] + (R)-Pantothenate [cytosol]

1443. Pantothenate Sodium Symporter Ii
   ATP [cytosol] + H2O [cytosol] + Sodium [extracellular space] + (R)-Pantothenate [extracellular space] -> ADP [cytosol] + H+ [cytosol] + Sodium [cytosol] + Phosphate [cytosol] + (R)-Pantothenate [cytosol]
   Genes: SLC5A6

1444. Phosphopantetheine Adenylyltransferase, Extracellular, EC 2.7.7.3
   ATP + H+ + Pantetheine 4'-phosphate -> Dephospho-CoA + Diphosphate  (extracellular space)

1445. Transport of ubiquinol into lymph
   Ubiquinol-10 [cytosol] <-> Ubiquinol-10 [extracellular space]

1446. Uptake of Rtotal2 by enterocytes
   R total 2 position [extracellular space] + ATP [cytosol] + CoA [cytosol] -> Rtotal2coa c [cytosol] + AMP [cytosol] + Diphosphate [cytosol]
   Genes: SLC27A4

1447. Malate exchange, diffusion
   L-Malate [extracellular space] <-> L-Malate [cytosol]

1448. Exit of sulfocysteine into extra-cellular space
   S-Sulfo-L-cysteine [cytosol] <-> S-Sulfo-L-cysteine [extracellular space]

1449. L-iduronate transport, extracellular
   L-Iduronate [extracellular space] <-> L-Iduronate [cytosol]

1450. CGMP transport (ATP-dependent)
   3',5'-Cyclic GMP [cytosol] + ATP [cytosol] + H2O [cytosol] -> 3',5'-Cyclic GMP [extracellular space] + ADP [cytosol] + H+ [cytosol] + Phosphate [cytosol]
   Genes: ABCC4 or ABCC5 or ABCC5 or ABCC11

1451. Transport of 3-Hydroxyanthranilate
   3 Hydroxyanthranilate [extracellular space] <-> 3 Hydroxyanthranilate [cytosol]

1452. Transport of Dimethylglycine
   N,N-Dimethylglycine [extracellular space] <-> N,N-Dimethylglycine [cytosol]

1453. Transport of Ethanolamine Phosphate
   Ethanolamine phosphate [extracellular space] <-> Ethanolamine phosphate [cytosol]

1454. Fumarate transport via diffusion (reversible)
   Fumarate [extracellular space] <-> Fumarate [cytosol]

1455. Glycero 3 phosphocholine transport  extracellular to cytosol
   Sn-Glycero-3-phosphocholine [extracellular space] <-> Sn-Glycero-3-phosphocholine [cytosol]

1456. Transport of D-Glucuronate
   D-Glucuronate [extracellular space] <-> D-Glucuronate [cytosol]

1457. Xanthine reversible transport
   Xanthine [extracellular space] <-> Xanthine [cytosol]

1458. Retinol transport via faciliated diffusion
   All-trans-Retinol [extracellular space] -> All-trans-Retinol [cytosol]
   Genes: (RBP4 and STRA6 and RBP1) or (RBP4 and STRA6 and RBP2)

1459. Glycine cleavage system  mitochondrial, EC 1.4.4.2, 1.8.1.4, 2.1.2.10
   CO2 + 5,10-Methylenetetrahydrofolate + NADH + Ammonium -> Glycine + NAD+ + 5,6,7,8-Tetrahydrofolate  (mitochondria)
   Genes: AMT

1460. Transport of L-Arginosuccinic Acid
   N(omega)-(L-Arginino)succinate [cytosol] -> N(omega)-(L-Arginino)succinate [extracellular space]

1461. Transport of 3-Phospho-D-Glycerate
   3-Phospho-D-glycerate [extracellular space] <-> 3-Phospho-D-glycerate [cytosol]

1462. Transport of Glycerophosphoric Acid
   Glycerol 3-phosphate [extracellular space] <-> Glycerol 3-phosphate [cytosol]

1463. Formation of Glycerol-3-Phosphate
   Glycerol 2-phosphate <-> Glycerol 3-phosphate  (cytosol)

1464. Transport of O-Propanoylcarnitine
   Sodium [cytosol] + Propionyl-carnitine [cytosol] -> Sodium [extracellular space] + Propionyl-carnitine [extracellular space]
   Genes: SLC22A5

1465. Transport of O-Propanoylcarnitine, Sodium Symport
   Propionyl-carnitine [cytosol] <-> Propionyl-carnitine [extracellular space]

1466. Transport of Creatine Phosphate, Extracellular (Assumed Diffusion)
   Phosphocreatine [cytosol] <-> Phosphocreatine [extracellular space]

1467. Transport of Hippurate (Benzoylglycine), Extracellular
   N-Benzoylglycine [cytosol] <-> N-Benzoylglycine [extracellular space]

1468. Transport of Biliverdin
   Biliverdin cytosol [cytosol] + Sodium [cytosol] <-> Biliverdin cytosol [extracellular space] + Sodium [extracellular space]

1469. (S)-2-Aminobutanoate
   (S)-2-Aminobutanoate [cytosol] <-> (S)-2-Aminobutanoate [extracellular space]

1470. Transport of N-Acetylmethionine, Extracellular
   N-Acetylmethionine [cytosol] + Sodium [cytosol] <-> N-Acetylmethionine [extracellular space] + Sodium [extracellular space]
   Genes: SLC13A3

1471. Transport of 13(S)-HPODE, Active
   13(S)-HPODE(1-) [cytosol] + ATP [cytosol] + H2O [cytosol] -> 13(S)-HPODE(1-) [extracellular space] + ADP [cytosol] + H+ [cytosol] + Phosphate [cytosol]

1472. Transport of 13(S)-HPODE, Diffusion
   13(S)-HPODE(1-) [cytosol] <-> 13(S)-HPODE(1-) [extracellular space]

1473. Transport of Elaidic Carnitine, Sodium Symport
   Elaidic carnitine [cytosol] + Sodium [cytosol] <-> Elaidic carnitine [extracellular space] + Sodium [extracellular space]

1474. Transport of Elaidic Carnitine by Diffusion
   Elaidic carnitine [cytosol] <-> Elaidic carnitine [extracellular space]

1475. Transport of Linoleyl Carnitine, Sodium Symport
   Linoleyl carnitine [cytosol] + Sodium [cytosol] <-> Linoleyl carnitine [extracellular space] + Sodium [extracellular space]

1476. Transport of Linoleyl Carnitine, Diffusion
   Linoleyl carnitine [cytosol] <-> Linoleyl carnitine [extracellular space]

1477. Transport of Phenyl Lactate
   H+ [cytosol] + Phenyllactate [cytosol] <-> H+ [extracellular space] + Phenyllactate [extracellular space]

1478. Transport of 5(S)-HETE, Diffusion
   5(S)-HETE [cytosol] <-> 5(S)-HETE [extracellular space]

1479. Transport of Taurodeoxycholate
   ATP [cytosol] + H2O [cytosol] + Taurodeoxycholate [cytosol] -> ADP [cytosol] + H+ [cytosol] + Phosphate [cytosol] + Taurodeoxycholate [extracellular space]
   Genes: ABCB11 or ABCC3 or ABCC11

1480. Transport of Lipoxin A4, Proton Symport
   Lipoxin A4(1-) [cytosol] + H+ [cytosol] <-> Lipoxin A4(1-) [extracellular space] + H+ [extracellular space]

1481. Transport of Anandamide, Diffusion
   Anandamide [cytosol] <-> Anandamide [extracellular space]

1482. Transport of 21-Hydroxypregnenolone, Active Transport
   21-Hydroxypregnenolone [cytosol] + ATP [cytosol] + H2O [cytosol] -> 21-Hydroxypregnenolone [extracellular space] + ADP [cytosol] + H+ [cytosol] + Phosphate [cytosol]

1483. Transport of 21-Hydroxypregnenolone, Diffusion
   21-Hydroxypregnenolone [cytosol] <-> 21-Hydroxypregnenolone [extracellular space]

1484. Transport of 5, 6-EET, Diffusion
   5,6-EET [cytosol] <-> 5,6-EET [extracellular space]

1485. Transport of 3- (3-Hydroxy-Phenyl)Propionate Hydroxy Derivative Glucuronide into Urine
   3-(3-Hydroxy-Phenyl)Propionate Hydroxy Derivative Glucuronide [cytosol] <-> 3-(3-Hydroxy-Phenyl)Propionate Hydroxy Derivative Glucuronide [extracellular space]

1486. Transpot of 3-Hydroxypropionate
   3-Hydroxypropanoate [cytosol] <-> 3-Hydroxypropanoate [extracellular space]

1487. Transport of 3-Methoxytyramine, Diffusion
   3-Methoxytyramine [cytosol] <-> 3-Methoxytyramine [extracellular space]

1488. Transport of 3-Ureidoisobutyrate, Diffusion
   3-Ureidoisobutyrate [cytosol] <-> 3-Ureidoisobutyrate [extracellular space]

1489. Transport of 5, 6-Dihydrothymine, Sodium Symport
   5,6-Dihydrothymine [cytosol] + Sodium [cytosol] <-> 5,6-Dihydrothymine [extracellular space] + Sodium [extracellular space]

1490. Transport of 5, 6-Dihydrothymine, Diffusion
   5,6-Dihydrothymine [cytosol] <-> 5,6-Dihydrothymine [extracellular space]

1491. Transport of 12 (13)-Epome, FATP
   12(13)-EpOME [cytosol] + ATP [cytosol] + H2O [cytosol] -> 12(13)-EpOME [extracellular space] + ADP [cytosol] + H+ [cytosol] + Phosphate [cytosol]

1492. Transport of 12 (13)-Epome, Diffusion
   12(13)-EpOME [cytosol] <-> 12(13)-EpOME [extracellular space]

1493. Transport of 5, 6-Dihydrouracil, Diffusion
   5,6-dihydrouracil [cytosol] <-> 5,6-dihydrouracil [extracellular space]

1494. Transport of 5, 6-Dihydrouracil, Sodium Symport
   5,6-dihydrouracil [cytosol] + Sodium [cytosol] <-> 5,6-dihydrouracil [extracellular space] + Sodium [extracellular space]

1495. Transport of Cholesta-5, 7-Dien-3Beta-Ol, Diffusion
   Cholesta-5,7-dien-3beta-ol [cytosol] <-> Cholesta-5,7-dien-3beta-ol [extracellular space]

1496. Transport of N-Acetyl-L-Asparagine
   N-acetyl-L-asparagine [cytosol] <-> N-acetyl-L-asparagine [extracellular space]

1497. Transport for Beta-Hydroxy-Beta-Methylbutyrate
   Beta-hydroxy-beta-methylbutyrate [cytosol] <-> Beta-hydroxy-beta-methylbutyrate [extracellular space]

1498. Transport of N-Acetyl-L-Glutamate, Diffusion
   N-Acetyl-L-glutamate [cytosol] <-> N-Acetyl-L-glutamate [extracellular space]

1499. Extracellular Transport of Acetyl-Glycine
   Acetyl-Glycine [cytosol] <-> Acetyl-Glycine [extracellular space]

1500. Diffusion of N(2)-Acetyl-L-Ornithine
   N2-Acetyl-L-ornithine [cytosol] <-> N2-Acetyl-L-ornithine [extracellular space]

1501. Transport of Cis, Cis-11, 14-Eicosadienoyl Coenzyme A, Diffusion
   Cis,Cis-11,14-Eicosadienoic Acid [cytosol] <-> Cis,Cis-11,14-Eicosadienoic Acid [extracellular space]

1502. Transport of 5, 12, 20-Trihete, Active Transport
   5,12,20-TriHETE [cytosol] + ATP [cytosol] + H2O [cytosol] -> 5,12,20-TriHETE [extracellular space] + ADP [cytosol] + H+ [cytosol] + Phosphate [cytosol]

1503. Transport of Leukotriene B5, Active Transport
   Leukotriene B5 [cytosol] + ATP [cytosol] + H2O [cytosol] -> Leukotriene B5 [extracellular space] + ADP [cytosol] + H+ [cytosol] + Phosphate [cytosol]

1504. Extracellular Transport of Acetyl-Threonine
   Acetyl-Threonine [cytosol] <-> Acetyl-Threonine [extracellular space]

1505. Secretion of 19-Hydroxyandrost-4-Ene-3, 17-Dione
   19-Hydroxyandrost-4-Ene-3,17-Dione [cytosol] <-> 19-Hydroxyandrost-4-Ene-3,17-Dione [extracellular space]

1506. Transport of Dodecanedioic Acid by FATP
   ATP [cytosol] + Dodecanedioic Acid [cytosol] + H2O [cytosol] -> ADP [cytosol] + Dodecanedioic Acid [extracellular space] + H+ [cytosol] + Phosphate [cytosol]

1507. Transport of Dodecanedioic Acid by Diffusion
   Dodecanedioic Acid [cytosol] <-> Dodecanedioic Acid [extracellular space]

1508. Heme Transport by ABCg2
   ATP [cytosol] + H2O [cytosol] + Protoheme [cytosol] -> ADP [cytosol] + H+ [cytosol] + Protoheme [extracellular space] + Phosphate [cytosol]
   Genes: ABCG2